dand5, bicc1, dicer1, gdf3 involved in L/R asymmetry in X.laevis
GO-CAM causal activity model. Organism: Xenopus laevis.
Gene products: XB-GENE-17343554, bicc1.L, bicc1.S, dand5.L, dand5.S, dicer1.L

Activities:
1. activity of bicc1.L [PMID 34531379]
   is causally upstream of or within establishment of left/right asymmetry [PMID 34531379]
2. activity of bicc1.S [PMID 34531379]
   is causally upstream of or within establishment of left/right asymmetry [PMID 34531379]
3. activity of dand5.L [PMID 34531379]
   is causally upstream of or within establishment of left/right asymmetry [PMID 34531379]
4. activity of dand5.S [PMID 34531379]
   is causally upstream of or within establishment of left/right asymmetry [PMID 34531379]
5. activity of dicer1.L [PMID 34531379]
   is causally upstream of or within establishment of left/right asymmetry [PMID 34531379]
6. activity of XB-GENE-17343554 [PMID 34531379]
   is causally upstream of or within establishment of left/right asymmetry [PMID 34531379]